mtf1 (ZFIN:ZDB-GENE-020424-1)
Organism: Danio rerio
Type: Gene Ontology causal activity model

Annotated activities:
- mtf1 acts causally upstream of or within response to cadmium ion [PMID 17269467]
- mtf1 acts causally upstream of or within response to zinc ion [PMID 17269467]
- mtf1 acts causally upstream of or within cellular response to cadmium ion [PMID 24751692]
- mtf1 acts causally upstream of or within cellular response to zinc ion [PMID 24751692]
Other statements:
- mtf1 (located in cytoplasm) [PMID 17269467]
- mtf1 (located in nucleus) [PMID 17269467]